Kinetic measurements of one enzymatic reaction
Bos taurus: enzyme, YFH1 (Q07540), SOD1 (P00442). Source: In Vitro interaction between yeast frataxin and superoxide dismutases: Influence of mitochondrial metals (PMID 30797804).
  forward direction; tissue erythrocyte
Homo sapiens: enzyme, YFH1 (Q07540), SOD2 (P04179). Source: In Vitro interaction between yeast frataxin and superoxide dismutases: Influence of mitochondrial metals (PMID 30797804).
  forward direction

Reaction: Superoxide dismutase + Frataxin <-> Enzyme-ligand complex (SABIO-RK)